IMP biosynthesis via de novo pathway in Streptococcus suis (strain 98HAH33)

Class: Purine metabolism

Sub-pathway: 5-formamido-1-(5-phospho-D-ribosyl)imidazole-4-carboxamide from 5-amino-1-(5-phospho-D-ribosyl)imidazole-4-carboxamide (10-formyl THF route)
Step 1 of 1: Bifunctional purine biosynthesis protein PurH, gene purH (SSU98_0034), UniProt A4VYK5, EC 2.1.2.3, 3.5.4.10
  (6R)-10-formyltetrahydrofolate + 5-amino-1-(5-phospho-beta-D-ribosyl)imidazole-4-carboxamide = 5-formamido-1-(5-phospho-D-ribosyl)imidazole-4-carboxamide + (6S)-5,6,7,8-tetrahydrofolate [RHEA:22192]
  IMP + H2O = 5-formamido-1-(5-phospho-D-ribosyl)imidazole-4-carboxamide [RHEA:18445]
  Evidence for the pathway: by sequence model

Sub-pathway: IMP from 5-formamido-1-(5-phospho-D-ribosyl)imidazole-4-carboxamide
Step 1 of 1: Bifunctional purine biosynthesis protein PurH, gene purH (SSU98_0034), UniProt A4VYK5, EC 2.1.2.3, 3.5.4.10
  (6R)-10-formyltetrahydrofolate + 5-amino-1-(5-phospho-beta-D-ribosyl)imidazole-4-carboxamide = 5-formamido-1-(5-phospho-D-ribosyl)imidazole-4-carboxamide + (6S)-5,6,7,8-tetrahydrofolate [RHEA:22192]
  IMP + H2O = 5-formamido-1-(5-phospho-D-ribosyl)imidazole-4-carboxamide [RHEA:18445]
  Evidence for the pathway: by sequence model
